lactisole
Mus musculus, Comparative Toxicogenomics Database, MeSH C495512

Interactions in context:
- lactisole inhibits the reaction [Fructose results in increased expression of PKLR mRNA] (PMID 17786952)
- lactisole inhibits the reaction [Fructose results in increased expression of SLC2A5 mRNA] (PMID 17786952)
- lactisole inhibits the reaction [Fructose results in increased expression of SLC5A1 mRNA] (PMID 17786952)
